Ndufv2: innate immunity interactions
Curated in InnateDB. Organism: Mus musculus.

Stat4 interacts with Ndufv2 (transcriptional regulation; Ndufv2 dna). chromatin immunoprecipitation array, CD4-positive helper T cell, PMID 19710469